Symbiotic relationship between cancer‐associated fibroblasts (CAFs) and prostate cancer (PCa)
The role of cancer‐associated fibroblasts in the tumour microenvironment of urinary system. Ri Hong, et al. Clin Transl Med. 2025 Apr;15(4). PMC11975626, F3

The symbiotic relationship between cancer‐associated fibroblasts (CAFs) and prostate cancer (PCa). PCa cells and CAFs coexist in a symbiotic relationship in the body. Once exposed, they undergo metabolic reprogramming. CAFs are converted to aerobic glycolysis to produce lactate, which is expelled from cells through monocarboxylate transporter 4 (MCT4), taken up by MCT1 and entered tumour cells. Additionally, CAFs in a high glycolytic state can provide excess mitochondria to tumour cells through intercellular bridge. Lactate entering tumour cells not only provides energy for tumour activity through tricarboxylic acid (TCA) cycle, but also upregulates key enzymes ATP citrate lyase (ACLY) and acetyl CoA carboxylase (ACC) in fatty acid synthesis through citrate pathway, promoting the production of lipid droplets and further exacerbating tumour progression. Moreover, lactate can activate the sirtuin 1 (SIRT1)/proliferator‐activated receptor gamma co‐activator 1‐alpha (PGC‐1α) pathway, leading to mitochondrial reshaping and the production of mitochondrial peroxides, which further increases the malignancy of tumours. Reprogramming of CAFs can also silence the RASAL gene, leading to an increase in macropinocytosis mediated by the rat sarcoma (RAS) signalling pathway and the production of more glutamine, which is taken up by SLC1A5. Glutamine that enters the tumour can participate in the TCA cycle by being converted to glutamate and undergoing deamination. It can also upregulate mechanistic target of rapamycin (mTOR), leading to the transformation of PCa into neuroendocrine subtypes and the development of resistance to androgen deprivation therapy (ADT)

Text mining of the figure suggests these Homo sapiens genes: SLC1A5, SIRT1, MTOR, ACLY
